ACVR2B+BMPR1A
Organism: Homo sapiens

Ligands in cell-cell communication lists:
- GDF7 (Growth/differentiation factor 7): listed by CellChatDB (via LIANA), CellPhoneDB (via LIANA), Cellinker (via LIANA), ICELLNET (via LIANA), LIANA consensus, OmniPath ligrecextra; stimulation; PMID 26893264, 22710174, 27481709
- BMP2 (Bone morphogenetic protein 2): listed by CellChatDB (via LIANA), CellPhoneDB (via LIANA), ICELLNET (via LIANA), LIANA consensus, OmniPath ligrecextra; stimulation; PMID 18436533, 26893264
- BMP4 (Bone morphogenetic protein 4): listed by CellChatDB (via LIANA), CellPhoneDB (via LIANA), ICELLNET (via LIANA), LIANA consensus, OmniPath ligrecextra; stimulation; PMID 18436533, 26893264
- BMP5 (Bone morphogenetic protein 5): listed by CellChatDB (via LIANA), CellPhoneDB (via LIANA), ICELLNET (via LIANA), LIANA consensus, OmniPath ligrecextra; stimulation; PMID 26893264, 27481709
- BMP6 (Bone morphogenetic protein 6): listed by CellChatDB (via LIANA), CellPhoneDB (via LIANA), ICELLNET (via LIANA), LIANA consensus, OmniPath ligrecextra; stimulation; PMID 26893264, 27481709
- BMP7 (Bone morphogenetic protein 7): listed by CellChatDB (via LIANA), CellPhoneDB (via LIANA), ICELLNET (via LIANA), LIANA consensus, OmniPath ligrecextra; stimulation; PMID 26893264, 27481709
- BMP8A (Bone morphogenetic protein 8A): listed by CellChatDB (via LIANA), CellPhoneDB (via LIANA), ICELLNET (via LIANA), LIANA consensus, OmniPath ligrecextra; stimulation; PMID 26893264, 27481709
- GDF5 (Growth/differentiation factor 5): listed by CellChatDB (via LIANA), CellPhoneDB (via LIANA), ICELLNET (via LIANA), LIANA consensus, OmniPath ligrecextra; stimulation; PMID 26893264, 27481709
- GDF6 (Growth/differentiation factor 6): listed by CellChatDB (via LIANA), CellPhoneDB (via LIANA), ICELLNET (via LIANA), LIANA consensus
- BMP8B (Bone morphogenetic protein 8B): listed by CellChatDB (via LIANA), ICELLNET (via LIANA), LIANA consensus
- BAMBI (BMP and activin membrane-bound inhibitor homolog): listed by OmniPath ligrecextra; inhibition